MNXR104357: S-Formylglutathione hydralase

Reaction: H(+) + formate + glutathione = S-formylglutathione + H2O
Mass and charge balanced.
Compounds:
- H(+) (MNXM1; mnx:PROTON), H, charge 1, SMILES [H+]
- formate (MNXM39; chebi:15740), CHO2, charge -1, SMILES [H]C(=O)[O-]
- glutathione (MNXM490899; chebi:57925), C10H16N3O6S, charge -1, SMILES [NH3+][C@@H](CCC(=O)N[C@@H](CS)C(=O)NCC(=O)[O-])C(=O)[O-]
- S-formylglutathione (MNXM741595; chebi:57688), C11H16N3O7S, charge -1, SMILES [NH3+][C@@H](CCC(=O)N[C@@H](CSC=O)C(=O)NCC(=O)[O-])C(=O)[O-]
- H2O (WATER; mnx:WATER), H2O, charge 0, SMILES [H]O[H]
EC numbers: 3.1.2.12 (S-formylglutathione hydrolase); 3.1.2.6 (hydroxyacylglutathione hydrolase)

The same reaction in each source database:
- BiGG SFGTHi (S-Formylglutathione hydralase): Formate + Reduced glutathione + H+ = S-Formylglutathione + H2O H2O
- KEGG R00527 (S-formylglutathione hydrolase): S-Formylglutathione + H2O <=> Formate + Glutathione
- MetaCyc S-FORMYLGLUTATHIONE-HYDROLASE-RXN: S-formylglutathione + H2O => H+ + formate + glutathione
- Rhea 14961: S-formylglutathione + H2O = formate + glutathione + H(+)
- SABIO-RK 945: H2O + S-Formylglutathione = Formate + Reduced glutathione
- ModelSEED rxn00377 (S-Formylglutathione hydrolase; R00527; S-Formylglutathione hydralase; S-formylglutathione hydrolase): H2O + S-Formylglutathione = GSH + Formate + H+
- ModelSEED rxn32820 (S-formylglutathione hydrolase; S-Formylglutathione hydralase; S-Formylglutathione hydrolase; rxn1525_x): H2O + S-Formylglutathione = GSH + Formate + H+
- ModelSEED rxn38706 (S-FORMYLGLUTATHIONE-HYDROLASE-RXN.v; S-Formylglutathione hydralase; S-Formylglutathione hydrolase; S-formylglutathione hydrolase): H2O + S-Formylglutathione = GSH + Formate + H+
- VMH SFGTH: Water + S-formylglutathionate(1-) => h + Formate + Reduced glutathione
